HDA3 (SGD:S000006383)
GO-CAM causal activity model. Organism: Saccharomyces cerevisiae S288C.

Annotated activities:
- HDA3 has DNA binding [direct assay: PMID 19573535]
- HDA3 has chromatin binding [direct assay: PMID 16415367]
- HDA3 acts in negative regulation of transcription by RNA polymerase II [mutant phenotype: PMID 11287668]
- HDA3 acts in chromosome segregation [mutant phenotype: PMID 16415367]
- HDA3 acts in regulatory ncRNA-mediated gene silencing [mutant phenotype: PMID 18022365]
Other statements:
- HDA3 (contributes to histone deacetylase activity) [direct assay: PMID 19573535]
- HDA3 (located in cytosol) [direct assay: PMID 22932476]
- HDA3 (located in nucleus) [high throughput direct assay: PMID 14562095]
- HDA3 (part of HDA1 complex) [direct assay: PMID 11287668]